Kinetic measurements of one enzymatic reaction
Halobacterium volcanii: L-arabinonolactonase (EC 3.1.1.15), xacC (D4GP31). Source: Characterization of a pentonolactonase involved in D-xylose and L-arabinose catabolism in the haloarchaeon Haloferax volcanii (PMID 28854683).
  - forward direction; cofactor Mg2+; rate law Michaelis-Menten; recombinant; 42 °C; Vmax 0.01268 ± 0.002833 katal g^-1, kcat/Km(L-Arabinono-1,4-lactone) 1.074e+04 M^-1 s^-1, Km(L-Arabinono-1,4-lactone) 0.0371 ± 0.0049 M, concentration(Mg2+) 0.05 M, concentration(L-Arabinono-1,4-lactone) 0 to 0.03 M
  - forward direction; cofactor Mg2+; rate law Michaelis-Menten; recombinant; 42 °C; concentration(L-Arabinono-1,4-lactone) 0.01 M, Km(Mg2+) 0.0002 M, concentration(Mg2+) 0 to 0.01 M, Vmax 0.0024 katal g^-1

Reaction: H2O + L-Arabinono-1,4-lactone <-> L-Arabinonate (SABIO-RK)